Regulon: GlpR regulon
Organism: Erwinia amylovora ATCC 49946
Source: RegPrecise 3
Regulator type: Transcription factor
Regulation mode: repressor
Size: 7 genes in 4 operons
Method: comparative genomics reconstruction; positions are relative to the first gene's start codon
Biological process: Glycerol utilization
Effector: Glycerol 3-phosphate
Regulator family: DeoR
Regulator locus tag: EAM_3262
Regulog: GlpR - Enterobacteriales

Regulated operons:
- glpE-glpG-glpR. Site: TGTTCGTTTTCGAGCA at -203 (score 4.7). Genes: glpE (EAM_3264): thiosulfate sulfurtransferase; glpG (EAM_3263): membrane protein GlpG; glpR (EAM_3262): glycerol-3-phosphate regulon repressor.
- glpF-glpK. Sites: TACGCGAAAACGCTCA at -163 (score 4.1); TGTTCGTTAACGATAG at -100 (score 4.6). Genes: glpF (EAM_0119): glycerol uptake facilitator protein; glpK (EAM_0118): glycerol kinase.
- glpD. Site: TGCTCGAAAACGAACA at -49 (score 5.3). Genes: glpD (EAM_3265): aerobic glycerol-3-phosphate dehydrogenase.
- glpT. Site: TGTGCGCAATGGAACA at -100 (score 4.3). Genes: glpT (EAM_0195): glycerol-3-phosphate transporter.
